# KLF3 (KLF transcription factor 3)

Organism: Homo sapiens
Source: TRRUST v2
Content: regulatory links found by sentence-based text mining and checked by hand

Activated targets (1):
- CKM (creatine kinase, M-type): PMID 20404088

Targets, direction not stated (2):
- HBE1 (hemoglobin subunit epsilon 1): PMID 12621553
- HBG1 (hemoglobin subunit gamma 1): PMID 12621553
